Toxin/Amyloid/Protease Inhibitor (TAPI) Superfamily (Transporter Classification Database)
============================================================

The TAPI Superfamily consists of large native proteins of several hundred residues as well as small proteolytically processed proteins of about 60 - 120 residues. In the shorter proteins, the same region of the large proteins is the active species.
1.C.50 - The Amyloid β-Protein Peptide (AβPP) Family
8.B.13 - The Sea Anemone Peptide Toxin Class 2 (Kalicludine) Family